Rarg: innate immunity interactions
Curated in InnateDB. Organism: Mus musculus.

- Rarg interacts with Abtb2 (physical association; Abtb2 dna). chromatin immunoprecipitation assay, embryo, PMID 25251699
- Rarg interacts with Cdx1 (physical association; Cdx1 dna). chromatin immunoprecipitation assay, embryo, PMID 25251699
- Rarg interacts with Cdx2 (physical association; Cdx2 dna). chromatin immunoprecipitation assay, embryo, PMID 25251699
- Rarg interacts with Cyp26a1 (physical association; Cyp26a1 dna). chromatin immunoprecipitation assay, embryo, PMID 25251699
- Rarg interacts with F11r (physical association; F11r dna). chromatin immunoprecipitation assay, embryo, PMID 25251699
- Rarg interacts with Grsf1 (physical association; Grsf1 dna). chromatin immunoprecipitation assay, embryo, PMID 25251699
- Rarg interacts with Msi2 (physical association; Msi2 dna). chromatin immunoprecipitation assay, embryo, PMID 25251699
- Rarg interacts with Nr6a1 (physical association; Nr6a1 dna). chromatin immunoprecipitation assay, embryo, PMID 25251699
- Rarg interacts with Pim1 (physical association; Pim1 dna). chromatin immunoprecipitation assay, embryo, PMID 25251699
- Rarg interacts with Prickle1 (physical association; Prickle1 dna). chromatin immunoprecipitation assay, embryo, PMID 25251699
- Rarg interacts with Rarb (physical association; Rarb dna). chromatin immunoprecipitation assay, embryo, PMID 25251699
- Rarg interacts with Ror2 (physical association; Ror2 dna). chromatin immunoprecipitation assay, embryo, PMID 25251699
- Rarg interacts with Rorc (transcriptional regulation; Rorc dna). chromatin immunoprecipitation assay, embryo, PMID 24670648
- Rarg interacts with Tshz1 (physical association; Tshz1 dna). chromatin immunoprecipitation assay, embryo, PMID 25251699